# (R)-dehydropantoate dehydrogenase
EC 1.2.1.33
Class: Oxidoreductases > Acting on the aldehyde or oxo group of donors > With NAD+ or NADP+ as acceptor
Systematic name: (R)-4-dehydropantoate:NAD+ 4-oxidoreductase
Also called: D-aldopantoate dehydrogenase; D-2-hydroxy-3,3-dimethyl-3-formylpropionate:diphosphopyridine nucleotide (DPN+) oxidoreductase

## Reaction
- (R)-4-dehydropantoate + NAD+ + H2O = (R)-3,3-dimethylmalate + NADH + 2 H+

## Reactions in KEGG
- (R)-4-Dehydropantoate + NAD+ + H2O <=> (R)-3,3-Dimethylmalate + NADH + H+ (R03198)

## Substrates
- (R)-4-dehydropantoate; NAD+; H2O

## Products
- (R)-3,3-dimethylmalate; NADH; H+

## Pathways
- Pantothenate and CoA biosynthesis (map00770)

## History
- EC 1.2.1.33 created 1972

## References
- Magee PT and Snell EE. The bacterial degradation of pantothenic acid. IV. Enzymatic conversion of aldopantoate to alpha-ketoisovalerate. Biochemistry 5:409-16 (1966) PMID:4287371
